Equation: a 1-hexacosanoyl-2-acyl-phosphoglycerolipid + 2 Fe(II)-[cytochrome b5] + O2 + 2 H(+) = a 1-[(17Z)-hexacos-17-enoyl]-2-acyl-phosphoglycerolipid + 2 Fe(III)-[cytochrome b5] + 2 H2O
Left side:
- a 1-hexacosanoyl-2-acyl-phosphoglycerolipid [1-hexacosanoyl-2-acylphosphoglycerolipid(1−)]: CHEBI:142019; formula C30H56O8PR2, charge -1; SMILES *OP(=O)([O-])OC[C@@H](COC(=O)CCCCCCCCCCCCCCCCCCCCCCCCC)OC(*)=O
- O2 [dioxygen]: CHEBI:15379; formula O2, charge 0; SMILES O=O
- 2 x Fe(II)-[cytochrome b5]: GENERIC:10438; reactive part Fe(2+) (CHEBI:29033)
- 2 x H(+) [hydron]: CHEBI:15378; formula H, charge 1; SMILES [H+]
Right side:
- a 1-[(17Z)-hexacos-17-enoyl]-2-acyl-phosphoglycerolipid [1-[(17Z)-hexacos-17-enoyl]-2-acylphosphoglycerolipid(1−)]: CHEBI:142020; formula C30H54O8PR2, charge -1; SMILES *OP(=O)([O-])OC[C@@H](COC(=O)CCCCCCCCCCCCCCC/C=C\CCCCCCCC)OC(*)=O
- 2 x Fe(III)-[cytochrome b5]: GENERIC:10439; reactive part Fe(3+) (CHEBI:29034)
- 2 x H2O [water]: CHEBI:15377; formula H2O, charge 0; SMILES O
Reaction SMILES (left to right): *OP(=O)([O-])OC[C@@H](COC(=O)CCCCCCCCCCCCCCCCCCCCCCCCC)OC(*)=O.[Fe+2].[Fe+2].O=O.[H+].[H+]>>*OP(=O)([O-])OC[C@@H](COC(=O)CCCCCCCCCCCCCCC/C=C\CCCCCCCC)OC(*)=O.[Fe+3].[Fe+3].[H]O[H].[H]O[H]
Status: approved, chemically balanced.

Enzymes curated in Swiss-Prot (1 proteins, 1 organisms):
- Arabidopsis thaliana (Mouse-ear cress): ADS2 (Q9SID2; experimental; PMID:23175755)

Literature: PMID:9559566, PMID:23175755

Enzyme classification: EC 1.14.19.75, very-long-chain acyl-lipid omega-9 desaturase
Cross-references: MetaCyc RXN-16238
Rhea entry RHEA:57600.
